Alphacoronavirus 3C-like proteinase
KEGG ortholog K25926
Symbol: nsp5
EC: 3.4.22.-

## Functional classification
* KEGG Orthology (KO) > Brite Hierarchies > Protein families: metabolism > Peptidases and inhibitors
* KEGG Orthology (KO) > Brite Hierarchies > Viral protein families > Viral proteins
* Peptidases and inhibitors > Cysteine peptidases > Family C30
* Viral proteins > +ssRNA viruses > Coronavirus

## References
* Ziebuhr J et al. Biosynthesis, purification, and characterization of the human coronavirus 229E 3C-like proteinase. J Virol 71:3992-7 (1997) PMID:9094676
